Organism: Homo sapiens
Source: HGNC, mainclass

Members (9):
BANP, BEND2, BEND3, BEND4, BEND5, BEND6, BEND7, NACC1, NACC2

Category: BEN domain containing